Mrc2 (MGI:MGI:107818)
GO-CAM causal activity model. Organism: Mus musculus.

Annotated activities:
- Mrc2 has carbohydrate binding [sequence orthology: PMID 10636902]
- Mrc2 has collagen binding [sequence orthology: PMID 10636902]
Other statements:
- Mrc2 (located in cell surface) [sequence orthology: PMID 10636902]